Ortholog: ubiquinone biosynthesis protein
KEGG ortholog K03688
Symbol: ubiB, aarF

## Functional classification
  KEGG Orthology (KO) > Not Included in Pathway or Brite > Unclassified: metabolism > Cofactor metabolism

## Genes in model organisms
  Escherichia coli K-12 MG1655: ubiB
  Pseudomonas aeruginosa PAO1: ubiB

## Cross-references
  COG: COG0661

## References
  Hajj Chehade M et al. ubiI, a new gene in Escherichia coli coenzyme Q biosynthesis, is involved in aerobic C5-hydroxylation. J Biol Chem 288:20085-92 (2013) doi:10.1074/jbc.M113.480368
